SynGO synapse annotation of Ppfia2
GO-CAM causal activity model. Organism: Mus musculus.
Rationale: Wong et.al. use STED microscopy to demonstrate that Liprin a2 (gene product of PPFIA2) is localized in the presynaptic terminal. Diffuse signal was observed throughout the terminal. In a separate experiment, knockout of the close homolog Liprin a3 led to a striking recruitment of Liprin a2 to the presynaptic active zone. This suggest that Liprin a2 may have a role at the active zone as well. Specificity of the antibody for Liprin a2 was previously determined by Zurner et.al. 2011.. Experimental description: Primary mouse hippocampal cultures were generated from newborns as previously described (20), and all analyses were performed at DIV 14-17.

Annotated activities:
1. activity of Ppfia2 [cell-based assay, immunodetection assay, super-resolution microscopy: PMID 29439199]
   occurs in: presynaptic cytosol (part of glutamatergic synapse (part of hippocampal formation)) [PMID 29439199]

Gene products: Ppfia2